Phospholipid Biosynthesis in an organism that the file does not name
Subsystem of Published model iPP668, a genome-scale metabolic model of an organism that the file does not name. It holds 1 reaction.
The model file names no subsystems; reactions are grouped by the subsystem or pathway that their identifiers have in BiGG, VMH, KEGG or MetaCyc, so a group may be only a fragment of its pathway.

- atp + mi13456p -> adp + h + minohp in the nucleus. Inositol 1 3 4 5 6 pentakisphosphate 2 kinase  nuclear, no gene assigned.